Fabp1 mouse PMID:23658011
GO-CAM causal activity model. Organism: Mus musculus.
Gene products: Fabp1

Activities:
1. lipid binding, enabled by Fabp1 [PMID 23658011]
   input: monoacylglycerol [PMID 23658011]
   occurs in: cytosol [PMID 23658011]
2. lipid binding, enabled by Fabp1 [PMID 23658011]
   input: monoacylglycerol [PMID 23658011]
   occurs in: liver [PMID 23658011]
3. fatty acid binding, enabled by Fabp1 [PMID 23658011]
   input: oleate [PMID 23658011]